Equation: cyclohexanone + A = cyclohex-2-enone + AH2
Left side:
- cyclohexanone: CHEBI:17854; formula C6H10O, charge 0; SMILES O=C1CCCCC1
- A [hydrogen acceptor]: CHEBI:13193; formula R, charge 0; SMILES *
Right side:
- cyclohex-2-enone: CHEBI:15977; formula C6H8O, charge 0; SMILES O=C1C=CCCC1
- AH2 [hydrogen donor]: CHEBI:17499; formula H2R, charge 0; SMILES [H]*[H]
Reaction SMILES (left to right): O=C1CCCCC1.*>>O=C1C=CCCC1.[H]*[H]
Status: approved, chemically balanced.
General form of 1 reaction(s):
- cyclohex-2-enone + NADPH + H(+) = cyclohexanone + NADP(+) (RHEA:80151)

Literature: PMID:2505723

Enzyme classification: EC 1.3.99.14, cyclohexanone dehydrogenase
Gene Ontology function: GO:0047797 cyclohexanone dehydrogenase activity
Cross-references: MetaCyc CYCLOHEXANONE-DEHYDROGENASE-RXN; KEGG R03748
Rhea entry RHEA:21780.
